Type: synthetic organic

Targets:
- checkpoint kinase 1 [CHEK1] (inhibitor, inhibition; pIC50 9.1; human; PMID 26141948)
- checkpoint kinase 2 [CHEK2] (inhibitor, inhibition; pIC50 8.1; human; PMID 26141948)
- ribosomal protein S6 kinase A1 [RPS6KA1] (inhibitor, inhibition; pIC50 8.1; human; PMID 26141948)

Ligand: prexasertib